Nitrate reduction (assimilation) in Vibrio vulnificus (strain YJ016)

Class: Nitrogen metabolism

Member: Cytochrome c-552, gene nrfA (VV1250), UniProt Q7MM23, EC 1.7.2.2
  6 Fe(III)-[cytochrome c] + NH4(+) + 2 H2O = 6 Fe(II)-[cytochrome c] + nitrite + 8 H(+) [RHEA:13089]
  Cofactors: Ca(2+), heme c
  Location: Periplasm
  Evidence for the pathway: by sequence model
